Reactions recorded in YMDB (Saccharomyces cerevisiae S288C)

Lyso-PS(14:0/0:0) => PS(14:0/14:0); enzyme: ale1p
Lyso-PI(14:0/0:0) => PI(14:0/14:0); enzyme: ale1p
Lyso-PS(0:0/14:0) => PS(14:0/14:0); enzyme: ale1p
Lyso-PI(0:0/14:0) => PI(14:0/14:0); enzyme: ale1p
PC(14:0/0:0) => PC(14:0/14:0); enzyme: ale1p
PE(14:0/0:0) => PE(14:0/14:0); enzyme: ale1p
Lyso-PS(14:0/0:0) => PS(14:0/14:0); enzyme: ale1p
ferricytochrome c + D-Lactic acid => ferrocytochrome c + Pyruvic acid [mitochondrion, mitochondrial membrane, cytoplasm] (PMID 19321003, 18846089)
L-Lactic acid + ferricytochrome c => ferrocytochrome c + Pyruvic acid [mitochondrion, mitochondrial membrane, cytoplasm] (PMID 19321003, 18846089)
oxygen + 3-Hexaprenyl-4-hydroxybenzoic acid => 3-Hexaprenyl-4,5-dihydroxybenzoic acid [cytoplasm] (PMID 19321003)
S-Methyl-5-thio-alpha-D-ribose 1-phosphate <=> 5-Methylthioribulose 1-phosphate [cytoplasm]
acyl-carrier protein + Acetyl-CoA <=> acetyl-[acyl-carrier protein] + Coenzyme A [mitochondrion, cytoplasm] (PMID 15387819, 18846089)
acetyl-[acyl-carrier protein] + NADPH + hydron + carboxyacetyl-[acyl-carrier protein] => octanoyl-[acyl-carrier protein] + NADP + Carbon dioxide + acyl-carrier protein + water [mitochondrion] (PMID 15387819, 19321003)
water + lauroyl-[acyl-carrier protein] <=> lauric acid + acyl-carrier protein + hydron [cytoplasm] (PMID 18846089)
water + myristoyl-[acyl-carrier protein] <=> acyl-carrier protein + myristic acid + hydron [cytoplasm] (PMID 18846089)
water + palmitoyl-[acyl-carrier protein] <=> acyl-carrier protein + hydron + Palmitic acid [cytoplasm] (PMID 18846089)
octanoyl-[acyl-carrier protein] + carboxyacetyl-[acyl-carrier protein] + hydron + NADPH => acyl-carrier protein + decanoyl-[acyl-carrier protein] + Carbon dioxide + NADP + water [mitochondrion] (PMID 15387819, 19321003)
decanoyl-[acyl-carrier protein] + carboxyacetyl-[acyl-carrier protein] + hydron + NADPH => acyl-carrier protein + Carbon dioxide + NADP + water + lauroyl-[acyl-carrier protein] [mitochondrion] (PMID 15387819, 19321003)
lauroyl-[acyl-carrier protein] + carboxyacetyl-[acyl-carrier protein] + hydron + NADPH => acyl-carrier protein + Carbon dioxide + NADP + water + myristoyl-[acyl-carrier protein] [mitochondrion] (PMID 15387819, 19321003)
hydron + lauroyl-[acyl-carrier protein] + carboxyacetyl-[acyl-carrier protein] + oxygen + NADPH => acyl-carrier protein + + NADP + Carbon dioxide + water [mitochondrion] (PMID 15387819, 19321003)
carboxyacetyl-[acyl-carrier protein] + hydron + myristoyl-[acyl-carrier protein] + NADPH => acyl-carrier protein + Carbon dioxide + NADP + water + palmitoyl-[acyl-carrier protein] [mitochondrion] (PMID 15387819, 19321003)
hydron + carboxyacetyl-[acyl-carrier protein] + myristoyl-[acyl-carrier protein] + oxygen + NADPH => acyl-carrier protein + + NADP + Carbon dioxide + water [mitochondrion] (PMID 15387819, 19321003)
carboxyacetyl-[acyl-carrier protein] + hydron + NADPH + palmitoyl-[acyl-carrier protein] => acyl-carrier protein + Carbon dioxide + NADP + water [mitochondrion] (PMID 15387819, 19321003)
hydron + carboxyacetyl-[acyl-carrier protein] + oxygen + palmitoyl-[acyl-carrier protein] + NADPH => acyl-carrier protein + + NADP + Carbon dioxide + water [mitochondrion] (PMID 15387819, 19321003)
hydron + oxygen + carboxyacetyl-[acyl-carrier protein] + NADPH + palmitoyl-[acyl-carrier protein] => acyl-carrier protein + water + + Carbon dioxide + NADP [mitochondrion] (PMID 15387819, 19321003)
Ubiquinol-6 + hydron + ferricytochrome c => ferrocytochrome c + Ubiquinone-6 + hydron [mitochondrion, mitochondrial membrane, cytoplasm] (PMID 19321003, 18846089)
5,6,7,8-Tetrahydrofolic acid + hydron + S(8)-aminomethyldihydrolipoylprotein => dihydrolipoylprotein + 5,10-Methylene-THF + Ammonium [mitochondrion] (PMID 19321003, 18846089)
NAD + dihydrolipoylprotein <=> NADH + lipoylprotein + hydron [mitochondrion] (PMID 18846089)
oxygen + QH(2) + hydron => water + hydron + Ubiquinone Q1
oxygen + hydron + QH(2) => water + hydron + Ubiquinone Q1
Alkyl Sulfate + Adenosine triphosphate + water => ADP + phosphate + hydron + Alkyl Sulfate
Erythrose => D-Erythrose 4-phosphate + [PTS enzyme I]-L-histidine + [PTS enzyme I]-Nπ-phospho-L-histidine